4-(2-aminoethyl)benzenesulfonylfluoride
Mus musculus, Comparative Toxicogenomics Database, MeSH C002010

Interactions in context:
- 4-(2-aminoethyl)benzenesulfonylfluoride inhibits the reaction [Cadmium Chloride results in increased phosphorylation of and results in increased activity of EGFR protein] (PMID 23376140)
- 4-(2-aminoethyl)benzenesulfonylfluoride inhibits the reaction [Cadmium Chloride results in increased phosphorylation of and results in increased activity of MAPK1 protein] (PMID 23376140)
- 4-(2-aminoethyl)benzenesulfonylfluoride inhibits the reaction [Cadmium Chloride results in increased phosphorylation of and results in increased activity of MAPK3 protein] (PMID 23376140)
- 4-(2-aminoethyl)benzenesulfonylfluoride inhibits the reaction [Cadmium Chloride results in increased expression of MT2 protein] (PMID 23376140)
- 4-(2-aminoethyl)benzenesulfonylfluoride inhibits the reaction [Cadmium Chloride results in increased phosphorylation of and results in increased activity of SRC protein] (PMID 23376140)
- 4-(2-aminoethyl)benzenesulfonylfluoride inhibits the reaction [Cadmium Chloride results in increased phosphorylation of and results in increased activity of STAT3 protein] (PMID 23376140)
